methylmalonyl-CoA carboxytransferase
EC 2.1.3.1
Class: Transferases > Transferring one-carbon groups > Carboxy- and carbamoyltransferases
Systematic name: (S)-methylmalonyl-CoA:pyruvate carboxytransferase
Also called: transcarboxylase; methylmalonyl coenzyme A carboxyltransferase; methylmalonyl-CoA transcarboxylase; oxalacetic transcarboxylase; methylmalonyl-CoA carboxyltransferase; (S)-2-methyl-3-oxopropanoyl-CoA:pyruvate carboxyltransferase; (S)-2-methyl-3-oxopropanoyl-CoA:pyruvate carboxytransferase carboxytransferase [incorrect]

Reaction:
(S)-methylmalonyl-CoA + pyruvate = propanoyl-CoA + oxaloacetate

Reactions in KEGG:
Malonyl-CoA + Pyruvate <=> Acetyl-CoA + Oxaloacetate (R00353)
(S)-Methylmalonyl-CoA + Pyruvate <=> Propanoyl-CoA + Oxaloacetate (R00930)

Substrates:
(S)-methylmalonyl-CoA; pyruvate

Products:
propanoyl-CoA; oxaloacetate

Pathways:
Propanoate metabolism (map00640)
Metabolic pathways (map01100)

Comment:
A biotinyl-protein, containing cobalt and zinc. The enzyme, described from the bacterium Propionibacterium shermanii, is unique among the biotin-dependent enzymes in that it catalyses carboxyl transfer between two organic molecules, utilizing two separate carboxyltransferase domains. The enzyme is a very large complex, consisting of a hexameric central core of 12S subunits surrounded by six 5S subunit dimers, each connected to the central core by twelve 1.3S biotin carrier subunits.

Orthologs:
methylmalonyl-CoA carboxyltransferase 12S subunit (K17489)
methylmalonyl-CoA carboxyltransferase 1.3S subunit (K17490)
methylmalonyl-CoA carboxyltransferase 5S subunit (K03416)

History:
EC 2.1.3.1 created 1961

References:
Swick RW and Wood HG. THE ROLE OF TRANSCARBOXYLATION IN PROPIONIC ACID FERMENTATION. Proc Natl Acad Sci U S A 46:28-41 (1960) PMID:16590594
Wood HG and Kumar GK. Transcarboxylase: its quaternary structure and the role of the biotinyl subunit in the assembly of the enzyme and in catalysis. Ann N Y Acad Sci 447:1-22 (1985) PMID:3893281
Peikert C et al. Determination of the binding specificity of the 12S subunit of the transcarboxylase by saturation transfer difference NMR. Org Biomol Chem 2:1777-81 (2004) PMID:15188046
Kumar Bhat R and Berger S. New and easy strategy for cloning, expression, purification, and characterization of the 5S subunit of transcarboxylase from Propionibacterium f. shermanii. Prep Biochem Biotechnol 37:13-26 (2007) PMID:17134979
Carey PR et al. Transcarboxylase: one of nature's early nanomachines. IUBMB Life 56:575-83 (2004) PMID:15814455
